Reaction: L-asparagine (MNXM1107821) [side 1] + 2 Na(+) (MNXM27) [side 1] + chloride (MNXM735978) [side 1] = L-asparagine (MNXM1107821) [side 2] + 2 Na(+) (MNXM27) [side 2] + chloride (MNXM735978) [side 2]
Mass and charge balanced. Transport between compartments.
Compounds:
- L-asparagine (MNXM1107821; chebi:58048), C4H8N2O3, charge 0, SMILES NC(=O)C[C@H]([NH3+])C(=O)[O-]
- Na(+) (MNXM27; chebi:29101), Na, charge 1, SMILES [Na+]
- chloride (MNXM735978; chebi:17996), Cl, charge -1, SMILES [Cl-]

The same reaction in each source database:
- BiGG: L-Asparagine [cytosol] + Chloride [cytosol] + 2 Sodium [cytosol] = L-Asparagine [extracellular] + Chloride [extracellular] + 2 Sodium [extracellular]
- Rhea: L-asparagine(out) + chloride(out) + 2 Na(+)(out) = L-asparagine(in) + chloride(in) + 2 Na(+)(in)
- VMH: 2 Sodium [extracellular] + L-asparagine [extracellular] + Chloride [extracellular] => 2 Sodium [cytosol] + L-asparagine [cytosol] + Chloride [cytosol]

Names: Transport of L-Asparagine into the intestinal cells by ATB0 transporter

Source identifiers: BiGG ASNATB0tc, Rhea 71323, VMH ASNATB0tc
MetaNetX MNXR96053
